Reaction catalysed:
- tetramethylammonium + Co(I)-[tetramethylammonium-specific corrinoid protein] + H(+) = methyl-Co(III)-[tetramethylammonium-specific corrinoid protein] + trimethylamine
Rhea reactions: tetramethylammonium + Co(I)-[tetramethylammonium-specific corrinoid protein] + H(+) = methyl-Co(III)-[tetramethylammonium-specific corrinoid protein] + trimethylamine (RHEA:59856)

This is EC 2.1.1.252, tetramethylammonium--corrinoid protein Co-methyltransferase.
Other names: tetramethylammonium methyltransferase
Class: Transferases (EC 2.-.-.-) > Transferring one-carbon groups (EC 2.1.-.-) > Methyltransferases (EC 2.1.1.-)
Comments:
- The enzyme, which catalyzes the transfer of a methyl group from tetramethylammonium to a tetramethylammonium-specific corrinoid protein (MtqC), is involved in methanogenesis from tetramethylammonium.
- Methylation of the corrinoid protein requires the central cobalt to be in the Co(I) state.
- During methylation the cobalt is oxidized to the Co(III) state.
- The methylated corrinoid protein is substrate for EC 2.1.1.253.
